MlnR regulon
Dechloromonas aromatica RCB, RegPrecise 3

Biological process: Malonate metabolism
Regulator family: GntR/Others
Regulator locus tag: Daro_4007
Regulog: MlnR - Various betaproteobacteria
Regulator type: Transcription factor
Size: 12 genes in 6 operons
Method: comparative genomics reconstruction; positions are relative to the first gene's start codon

Regulated operons:
- mutB-meaB-pccB-pccA. Site: GCTTCCATAATTATGGATAC at -121 (score 5.6). Genes: mutB (Daro_4006): Methylmalonyl-CoA mutase (EC 5.4.99.2); meaB (Daro_4005): auxiliary metallochaperone, involved in the protection and assembly of methylmalonyl-CoA mutase; pccB (Daro_4004): Propionyl-CoA carboxylase carboxyl transferase subunit (EC 6.4.1.3); pccA (Daro_4003): Propionyl-CoA carboxylase, alpha subunit.
- epi. Site: ATCCCTATAATTATGGATTA at -50 (score 4.8). Genes: epi (Daro_0300): Methylmalonyl-CoA epimerase (EC 5.1.99.1).
- ebA7223-Daro_1330-prpE. Site: TCATTCGTAATTATGAATAC at -49 (score 6). Genes: ebA7223 (Daro_1202): YhdH, a putative quinone oxidoreductase; Daro_1330 (Daro_1203): Two-component hybrid sensor and regulator; prpE (Daro_1204): Propionate-CoA ligase.
- ebA3691. Sites: TCCTCCCTAATTAATAATTA at -120 (score 4.7); TAATTAATAATTACCGTAAA at -113 (score 4.3). Genes: ebA3691 (Daro_4012): Enoyl-CoA hydratase (EC 4.2.1.17).
- Daro_4011-actP. Sites: TTTACGGTAATTATTAATTA at -33 (score 4.3); TAATTATTAATTAGGGAGGA at -26 (score 4.7). Genes: Daro_4011: Putative membrane protein, clustering with ActP; actP (Daro_4010): Acetate permease ActP (cation/acetate symporter).
- mlnR. Site: GTATCCATAATTATGGAAGC at -29 (score 5.6). Genes: mlnR (Daro_4007): Transcriptional regulator of malonate metabolism, GntR family.
